thromboxane B2 (cpd41685) in ModelSEED biochemistry

formula C20H33O6, charge -1; SMILES CCCCC[C@H](O)/C=C/[C@H]1OC(O)C[C@H](O)[C@@H]1C/C=C\CCCC(=O)[O-]; InChIKey XNRNNGPBEPRNAR-JQBLCGNGSA-M

Synonyms: (5Z,13E,15S)-9alpha,11,15-trihydroxythromboxa-5,13-dien-1-oate

MetaCyc CPD-24534; ChEBI 90696

Formed in:
- thromboxane B2 [outside] <=> thromboxane B2 [inside] (rxn53056)
- H2O + Thromboxane A2 <=> thromboxane B2 (rxn60418)
Consumed in:
- NAD + thromboxane B2 <=> NADH + H+ + 11-Dehydro-thromboxane B2 (rxn53298)